Organism: Drosophila melanogaster

Ligands in cell-cell communication lists:
1. [this receptor]: listed by FlyPhoneDB2; other; high rank; annotation

Receptor: CG13506